Activation, PPARα leads to Decreased, cholesterol
Key event relationship 2073, AOP-Wiki
Upstream event: Activation, PPARα
Downstream event: Decreased, cholesterol

Taxa (evidence): teleost fish (high), Homo sapiens (high), mice (high), mammals (moderate)
Life stages: Adults (high)
Sex: Male (high), Female (moderate)

Part of:
- PPARalpha Agonism Leading to Decreased Viable Offspring via Decreased 11-Ketotestosterone (AOP 323)

Description:
PPARα is a nuclear receptor. With an agonist it promotes transcription of many genes, several of which are involved in cholesterol transport and metabolism (reviewed in Rakhshandehroo et al., 2010).
Hydrophobic lipid molecules (such as cholesterol, cholesteryl ester, and triglycerides) are transported in the aqueous plasma of organisms by forming lipoprotein complexes with apolipoproteins. There are different groups of lipoproteins which use different apolipoproteins and ratios of lipids: low-density (LDL), very low-density (VLDL), and high density (HDL).
Fibrates are a class of drug that agonize PPARα to lower LDL and VLDL while slightly increasing HDL in humans (Singh & Correa, 2020).

Weight of evidence:
See below.

Biological plausibility:
There are 4 proposed mechanisms through which PPARα agonists [fibrates] lower cholesterol in humans (Staels et al., 1998; Chruściel et al., 2015):
- Increasing lipoprotein lipase (LPL) and decreasing its inhibitor, APOC3. LPL catabolizes triglycerides in VLDL which lowers the amount VLDL.
- Formation of LDL with a higher affinity for the LDL receptor resulting in increased cellular uptake and breakdown of LDL.
- Reduced cholesterol ester transfer protein (CEPT) expression. CEPT transfers cholesteryl ester and triglycerides between HDL and VLDL
- Increased APOA1 and APOA2, the protein components of HDL, in the liver causing increased production of HDL.

Empirical evidence:
Speies | PPARα Agonist | Total CHL | HDL | LDL | VLDL | Citation
Adult Nile tilapia (O. niloticus) | 200 mg fenofibrate/kg BW for 4 weeks | decreased | increased | n.s. | -- | Ning et al. 2017
Juvenile female rainbow trout (O. mykiss) | 100 mg gemfibrozil/kg BW every 3 days for 15 days | -22% | -27% | -34% | -58% | Prindiville et al. 2011
Medaka (O. latipes) embryos | 0.04 – 3.7 mg gemfibrozil /L for 155 days | n.s. | -- | -- | -- | Lee et al. 2019
Medaka (O. latipes) adults | 0.04 – 3.7 mg gemfibrozil /L for 21 days | n.s. (females) decreased (males) | -- | -- | --
Adult zebrafish (D. rerio) | 16 mg gemfibrozil/kg BW per day for 30 days | -15% (females) -19% (males) | -- | -- | -- | Al-Habsi et al. 2016
Adult Male Zebrafish (D. rerio) | 35, 667, & 1428 mg bezafibrate/kg BW for 48 hours, 7 days, & 21 days | -30% by 21 days, all doses | -- | -- | -- | Velasco-Santamaría et al. 2011
Juvenile grass carp (C. idella) fed HFD | 100 mg fenofibrate/kg BW per day for 2 weeks | -22% | n.s. | -45% | -- | Du et al. 2008
Adult grass carp (C. idella) fed HFD or HCD | 50 mg clofibrate/kg BW per day for 4 weeks | -28% (both) | -9% (HCD) -16% (HFD) | -23% (HCD) -34% (HFD) | -- | Guo et al. 2015
Adult fathead minnow (P. promelas) | 1 mg/L clofibric acid for 21 days | Decreased (females) n.s. (males) | n.s. | n.s. | -- | Runnalls et al. 2007
Juvenile Turbot (S. maximus) | 5 or 50 mg WY-14,643/kg BW for 7 or 21 days | decreased | decreased | -- | -- | Urbatzka et al. 2015
Table 1: Concordance Table for Teleost Fish. Body Weight (BW), Not Significant (n.s.), Cholesterol (CHL), High Fat Diet (HFD), High Carbohydrate Diet (HCD)

Uncertainties and inconsistencies:
Although humans taking fibrate medications show lowed LDL and VLDL but slightly increased HDL, this pattern is not seen in fish (Prindiville et al., 2011). The exact reason(s) why is not well understood.

Known modulating factors:
Modulating factors haven't been evaluated yet.

Quantitative understanding:
See below

Response-response relationship:
After a 7 day exposure to bezafibrate (BZF), male zebrafish exposed to 1.7 mg BZF/g food showed no significant decrease in plasma cholesterol (p>0.05). However, those exposed to 33 and 70 mg BZF/g food showed a 25 and 48% reduction, respectively, in plasma cholesterol (p=0.04 and p<0.001, respectively) (Velasco-Santamaría et al., 2011).

Time scale:
Lowered cholesterol in adult male zebrafish due to bezafibrate exposure can be seen after 7 days, but not after just 48 hours (Velasco-Santamaría et al., 2011).

Feedback loops:
Feedback/feedforward loops haven't been evaluated yet.

Taxonomic applicability:
TAXONOMIC APPLICABILITY
The understanding of the effects of PPARα agonists on cholesterol primarily comes from studies on mice and humans to develop pharmaceuticals. However, lowered cholesterol in response to a PPARα agonist occurs in other mammals including rats, dogs, and guinea pigs at low, non-toxic doses (Meyer et al., 1999).
There are several studies showing that in fish PPARα agonism decreases cholesterol via the same mechanisms as in humans:
- LPL is conserved in zebrafish (NCBI). It is increased in several fish species exposed to PPARα agonists (Prindiville et al., 2011; Teles et al., 2016; Guo et al., 2015)
- LDL is decreased in several fish species exposed to PPARα agonists (see Table 1)
- CETP is conserved in zebrafish (NCBI)
- APOA1 is conserved in zebrafish (NCBI). However, results are mixed on the effects of PPARα agonists on APOA1 (Corcoran et al., 2015; Teles et al., 2016) and HDL (see table 1) . In mice APOA1 is not regulated by PPARα (Staels & Auwerx, 1998), so this may be the case in fish.
SEX APPLICABILITY
Male and female mice show different effects in several endpoints, including total cholesterol, in response to fibrate administration. This is likely due to estrogen partially and indirectly inhibiting PPARα (Yoon, 2010; Jeong & Yoon, 2012). In fish, males and females often show differing effects on cholesterol (Lee et al., 2019; Runnalls et al., 2007).

References:
Al-Habsi, A.A., A. Massarsky, T.W. Moon (2016) “Exposure to gemfibrozil and atorvastatin affects cholesterol metabolism and steroid production in zebrafish (Danio rerio)”, Comparative Biochemistry and Physiology, Part B, Vol. 199, Elsevier, pp. 87-96. http://dx.doi.org/10.1016/j.cbpb.2015.11.009
Chruściel, P. et al. (2015) “Statins and fibrates: Should they still be recommended?”, in Combination Therapy in Dyslipidemia, Springer, pp. 11-23. doi: 10.1007/978-3-319-20433-8_2
Corcoran, J. et al. (2015) “Effects of the lipid regulating drug clofibric acid on the PPARα-regulated gene transcript levels in common carp (Cyprinus carpio) at pharmacological and environmental exposure levels”, Aquatic Toxicology, Vol. 161, Elsevier, pp. 127-137. http://dx.doi.org/10.1016/j.aquatox.2015.01.033
Du, Z. et al. (2008) “Hypolipidaemic effects of fenofibrate and fasting in the herbivorous grass carp (Ctenopharyngodon Idella) fed a high-fat diet”, British Journal of Nutrition, Vol. 100, Cambridge University Press, pp. 1200-1212. doi:10.1017/S0007114508986840
Guo, X. et al. (2015) “Effects of lipid-lowering pharmaceutical clofibrate on lipid and lipoprotein metabolism of grass carp (Ctenopharyngodon idellal Val.) fed with the high non-protein energy diets”, Fish Physiology and Biochemistry, Vol. 41, Springer, pp. 331-343. doi: 10.1007/s10695-014-9986-8
Jeong, S. & M. Yoon (2012) “Inhibition of the actions of peroxisome proliferator-activated receptor α on obesity by estrogen”, Obesity, Vol. 15(6), Wiley, pp. 1430-1440. https://doi.org/10.1038/oby.2007.171
Lee, G. et al. (2019) “Effects of gemfibrozil on sex hormones and reproduction related performances of Oryzias latipes following long-term (155 d) and short-term (21 d) exposure”, Ecotoxicology and Environmental Safety, Vol. 173, Elsevier, pp. 174-181. https://doi.org/10.1016/j.ecoenv.2019.02.015
Meyer, K. et al. (1999) “Species difference in induction of hepatic enzymes by BM17.0744, an activator of peroxisome proliferator-activated receptor alpha (PPARα)”, Molecular Toxicology, Vol. 73, Springer-Verlag, pp. 440-450. https://doi.org/10.1007/s002040050633
Ning, L. et al. (2017) “Nutritional background changes the hypolipidemic effects of fenofibrate in Nile tilapia (Oreochromis niloticus)”, Scientific Reports, Vol. 7(41706), Nature. https://doi.org/10.1038/srep41706
Prindiville, J.S. et al. (2011) “The fibrate drug gemfibrozil disrupts lipoprotein metabolism in rainbow trout”, Toxicology and Applied Pharmacology, Vol. 251, Elsevier, pp. 201-238. doi:10.1016/j.taap.2010.12.013
Rakhshandehroo, M. et al. (2010) “Peroxisome Proliferator-Activated Receptor Alpha Target Genes”, PPAR Research, Vol. 2010, Hindawi, https://doi.org/10.1155/2010/612089
Runnalls, T. J., D. N. Hala, J. S. Sumpter (2007) “Preliminary studies into the effects of the human pharmaceutical clofibric acid on sperm parameters in adult fathead minnow”, Aquatic Toxicology, Vol. 84, Elsevier, pp. 111-118. doi:10.1016/j.aquatox.2007.06.005
Singh, G. and R. Correa (2020) “Fibrate Medications”, in StatPearls. StatPearls Publishing. https://www.ncbi.nlm.nih.gov/books/NBK547756/
Staels, B. & J. Auwerx (1998) “Regulation of apo A-I gene expression by fibrates”, Atherosclerosis, Vol. 137, Elsevier, pp. s19-23. https://doi.org/10.1016/S0021-9150(97)00313-4
Staels, B. et al. (1998) “Mechanism of action of fibrates on lipid and lipoprotein metabolism”, Cardiovascular Drugs, Vol. 98(19), American Heart Association, pp. 2088-2093.
Teles, M. et al. (2016) “Evaluation of gemfibrozil effects on a marine fish (Sparus aurata) combining gene expression with conventional endocrine and biochemical endpoints”, Journal of Hazardous Materials, Vol. 318, Elsevier, pp. 600-607. http://dx.doi.org/10.1016/j.jhazmat.2016.07.044
Urbatzka, R. et al. (2015) “Effects of the PPARα agonist WY-14,643 on plasma lipids, enzymatic activities and mRNA expression of lipid metabolism genes in a marine flatfish, Scophthalmus maximus”, Aquatic Toxicology, Vol. 164, Elsevier, pp. 155-162. http://dx.doi.org/10.1016/j.aquatox.2015.05.004
Velasco-Santamaría, Y.M. et al. (2011) “Bezafibrate, a lipid-lowering pharmaceutical, as a potential endocrine disruptor in male zebrafish (Danio rerio)”, Aquatic Toxicology, Vol. 105, Elsevier, pp. 107-118. doi:10.1016/j.aquatox.2011.05.018
Yoon, M (2010) “PPARα in Obesity: Sex Differences and Estrogen Involvement”, PPAR Research, Vol. 2010, Hindawi, https://doi.org/10.1155/2010/584296